Reaction catalysed:
- GTP + H2O = GDP + phosphate + H(+)
Rhea reactions: GTP + H2O = GDP + phosphate + H(+) (RHEA:19669)

Swiss-Prot proteins (707 in 705 organisms):
- Acaryochloris marina (strain MBIC 11017): lepA (B0C9R9)
- Acetivibrio thermocellus (strain ATCC 27405 / DSM 1237 / JCM 9322 / NBRC 103400 / NCIMB 10682 / NRRL B-4536 / VPI 7372) (Clostridium thermocellum): lepA (A3DF29)
- Acidiphilium cryptum (strain JF-5): lepA (A5FY07)
- Acidithiobacillus ferrooxidans (strain ATCC 23270 / DSM 14882 / CIP 104768 / NCIMB 8455) (Ferrobacillus ferrooxidans (strain ATCC 23270)): lepA (B7J9J8)
- Acidithiobacillus ferrooxidans (strain ATCC 53993 / BNL-5-31) (Leptospirillum ferrooxidans (ATCC 53993)): lepA (B5EQB5)
- Acidobacterium capsulatum (strain ATCC 51196 / DSM 11244 / BCRC 80197 / JCM 7670 / NBRC 15755 / NCIMB 13165 / 161): lepA (C1F2I3)
- Acidovorax ebreus (strain TPSY) (Diaphorobacter sp. (strain TPSY)): lepA (B9MDP9)
- Acidovorax sp. (strain JS42): lepA (A1WAW8)
- Acinetobacter baumannii (strain AB0057): lepA (B7I580)
- Acinetobacter baumannii (strain AB307-0294): lepA (B7GYS7)
- Acinetobacter baumannii (strain ACICU): lepA (B2HWQ2)
- Acinetobacter baumannii (strain ATCC 17978 / DSM 105126 / CIP 53.77 / LMG 1025 / NCDC KC755 / 5377): lepA (A3M7P5)
- Acinetobacter baumannii (strain AYE): lepA (B0VCT7)
- Acinetobacter baumannii (strain SDF): lepA (B0VTM2)
- Acinetobacter baylyi (strain ATCC 33305 / BD413 / ADP1): lepA (Q6F9B9)
- Actinobacillus succinogenes (strain ATCC 55618 / DSM 22257 / CCUG 43843 / 130Z): lepA (A6VLV6)
- Aeromonas hydrophila subsp. hydrophila (strain ATCC 7966 / DSM 30187 / BCRC 13018 / CCUG 14551 / JCM 1027 / KCTC 2358 / NCIMB 9240 / NCTC 8049): lepA (A0KGF0)
- Aeromonas salmonicida (strain A449): lepA (A4SRD4)
- Afipia carboxidovorans (strain ATCC 49405 / DSM 1227 / KCTC 32145 / OM5) (Oligotropha carboxidovorans): lepA (B6JJT7)
- Agathobacter rectalis (strain ATCC 33656 / DSM 3377 / JCM 17463 / KCTC 5835 / VPI 0990) (Eubacterium rectale): lepA (C4Z9E3)
- Agrobacterium fabrum (strain C58 / ATCC 33970) (Agrobacterium tumefaciens (strain C58)): lepA (Q8UIQ2)
- Albidiferax ferrireducens (strain ATCC BAA-621 / DSM 15236 / T118) (Rhodoferax ferrireducens): lepA (Q21XN4)
- Alcanivorax borkumensis (strain ATCC 700651 / DSM 11573 / NCIMB 13689 / SK2): lepA (Q0VP16)
- Aliivibrio fischeri (strain ATCC 700601 / ES114) (Vibrio fischeri): lepA (Q5E312)
- Aliivibrio fischeri (strain MJ11) (Vibrio fischeri): lepA (B5FAH2)
- Aliivibrio salmonicida (strain LFI1238) (Vibrio salmonicida (strain LFI1238)): lepA (B6EKN1)
- Alkalilimnicola ehrlichii (strain ATCC BAA-1101 / DSM 17681 / MLHE-1): lepA (Q0A8Z4)
- Alkaliphilus metalliredigens (strain QYMF): lepA (A6TSM4)
- Alkaliphilus oremlandii (strain OhILAs) (Clostridium oremlandii (strain OhILAs)): lepA (A8MFA6)
- Alteromonas mediterranea (strain DSM 17117 / CIP 110805 / LMG 28347 / Deep ecotype): lepA (B4RVA8)
- Amoebophilus asiaticus (strain 5a2): lepA (B3ESU2)
- Anaeromyxobacter dehalogenans (strain 2CP-C): lepA (Q2IIA6)
- Anaeromyxobacter dehalogenans (strain ATCC BAA-258 / DSM 21875 / 2CP-1): lepA (B8JAF3)
- Anaeromyxobacter sp. (strain Fw109-5): lepA (A7HCF3)
- Anaeromyxobacter sp. (strain K): lepA (B4UDQ7)
- Anaplasma marginale (strain Florida): lepA (B9KIE5)
- Anaplasma marginale (strain St. Maries): lepA (Q5PAX8)
- Anaplasma phagocytophilum (strain HZ): lepA (Q2GJV7)
- Anoxybacillus flavithermus (strain DSM 21510 / WK1): lepA (B7GKC4)
- Aquifex aeolicus (strain VF5): lepA (O67618)
- Aromatoleum aromaticum (strain DSM 19018 / LMG 30748 / EbN1) (Azoarcus sp. (strain EbN1)): lepA (Q5P089)
- Arthrobacter sp. (strain FB24): lepA (A0JX50)
- Aster yellows witches'-broom phytoplasma (strain AYWB): lepA (Q2NJE6)
- Azoarcus olearius: lepA (A1K601)
- Azotobacter vinelandii (strain DJ / ATCC BAA-1303): lepA (C1DQS0)
- Bacillus anthracis: lepA (Q81LR7)
- Bacillus anthracis (strain A0248): lepA (C3P8M5)
- Bacillus anthracis (strain CDC 684 / NRRL 3495): lepA (C3L5S2)
- Bacillus cereus (strain 03BB102): lepA (C1ESL3)
- Bacillus cereus (strain AH187): lepA (B7HPL8)
- Bacillus cereus (strain AH820): lepA (B7JNV1)
- Bacillus cereus (strain ATCC 10987 / NRS 248): lepA (Q730L6)
- Bacillus cereus (strain ATCC 14579 / DSM 31 / CCUG 7414 / JCM 2152 / NBRC 15305 / NCIMB 9373 / NCTC 2599 / NRRL B-3711): lepA (Q818E4)
- Bacillus cereus (strain B4264): lepA (B7HCU5)
- Bacillus cereus (strain G9842): lepA (B7IYH2)
- Bacillus cereus (strain Q1): lepA (B9IY86)
- Bacillus cereus (strain ZK / E33L): lepA (Q634M2)
- Bacillus cytotoxicus (strain DSM 22905 / CIP 110041 / 391-98 / NVH 391-98): lepA (A7GT14)
- Bacillus licheniformis (strain ATCC 14580 / DSM 13 / JCM 2505 / CCUG 7422 / NBRC 12200 / NCIMB 9375 / NCTC 10341 / NRRL NRS-1264 / Gibson 46): lepA (Q65H50)
- Bacillus mycoides (strain KBAB4) (Bacillus weihenstephanensis): lepA (A9VHU6)
- Bacillus pumilus (strain SAFR-032): lepA (A8FFD6)
- Bacillus subtilis (strain 168): lepA (P37949)
- Bacillus thuringiensis (strain Al Hakam): lepA (A0RIT7)
- Bacillus thuringiensis subsp. konkukian (strain 97-27): lepA (Q6HDK2)
- Bacillus velezensis (strain DSM 23117 / BGSC 10A6 / LMG 26770 / FZB42) (Bacillus amyloliquefaciens subsp. plantarum): lepA (A7Z6W5)
- Bacteroides fragilis (strain ATCC 25285 / DSM 2151 / CCUG 4856 / JCM 11019 / LMG 10263 / NCTC 9343 / Onslow / VPI 2553 / EN-2): lepA (Q5LC85)
- Bacteroides fragilis (strain YCH46): lepA (Q64T74)
- Bacteroides thetaiotaomicron (strain ATCC 29148 / DSM 2079 / JCM 5827 / CCUG 10774 / NCTC 10582 / VPI-5482 / E50): lepA (Q8AA33)
- Bartonella henselae (strain ATCC 49882 / DSM 28221 / CCUG 30454 / Houston 1) (Rochalimaea henselae): lepA (Q6G550)
- Bartonella quintana (strain Toulouse) (Rochalimaea quintana): lepA (Q6G1F5)
- Baumannia cicadellinicola subsp. Homalodisca coagulata: lepA (Q1LTI1)
- Bdellovibrio bacteriovorus (strain ATCC 15356 / DSM 50701 / NCIMB 9529 / HD100): lepA (P60930)
- Bifidobacterium animalis subsp. lactis (strain AD011): lepA (B8DUL6)
- Bifidobacterium longum (strain DJO10A): lepA (B3DSA9)
- Bifidobacterium longum (strain NCC 2705): lepA (Q8G603)
- Bifidobacterium longum subsp. infantis (strain ATCC 15697 / DSM 20088 / JCM 1222 / NCTC 11817 / S12): lepA (B7GRY7)
- Blochmanniella floridana: lepA (Q7VRQ8)
- Blochmanniella pennsylvanica (strain BPEN): lepA (Q492C9)
- Bordetella avium (strain 197N): lepA (Q2KWY3)
- Bordetella bronchiseptica (strain ATCC BAA-588 / NCTC 13252 / RB50) (Alcaligenes bronchisepticus): lepA (Q7WD30)
- Bordetella parapertussis (strain 12822 / ATCC BAA-587 / NCTC 13253): lepA (Q7W5J4)
- Bordetella pertussis (strain Tohama I / ATCC BAA-589 / NCTC 13251): lepA (P56865)
- Bordetella petrii (strain ATCC BAA-461 / DSM 12804 / CCUG 43448 / CIP 107267 / Se-1111R): lepA (A9III9)
- Borrelia garinii subsp. bavariensis (strain ATCC BAA-2496 / DSM 23469 / PBi) (Borreliella bavariensis): lepA (Q662S4)
- Borreliella afzelii (strain PKo) (Borrelia afzelii): lepA (Q0SP76)
- Borreliella burgdorferi (strain ATCC 35210 / DSM 4680 / CIP 102532 / B31) (Borrelia burgdorferi): lepA (O51115)
- Bradyrhizobium diazoefficiens (strain JCM 10833 / BCRC 13528 / IAM 13628 / NBRC 14792 / USDA 110): lepA (Q89BJ8)
- Brucella abortus (strain 2308): lepA (Q2YJP8)
- Brucella abortus (strain S19): lepA (B2SC25)
- Brucella abortus biovar 1 (strain 9-941): lepA (Q576S5)
- Brucella anthropi (strain ATCC 49188 / DSM 6882 / CCUG 24695 / JCM 21032 / LMG 3331 / NBRC 15819 / NCTC 12168 / Alc 37) (Ochrobactrum anthropi): lepA (A6WYK4)
- Brucella canis (strain ATCC 23365 / NCTC 10854 / RM-666): lepA (A9MCW5)
- Brucella melitensis biotype 1 (strain ATCC 23456 / CCUG 17765 / NCTC 10094 / 16M): lepA (Q8YDB8)
- Brucella melitensis biotype 2 (strain ATCC 23457): lepA (C0RMH8)
- Brucella ovis (strain ATCC 25840 / 63/290 / NCTC 10512): lepA (A5VVU4)
- Brucella suis (strain ATCC 23445 / NCTC 10510): lepA (A9WW49)
- Brucella suis biovar 1 (strain 1330): lepA (Q8FV17)
- Buchnera aphidicola subsp. Acyrthosiphon pisum (strain 5A): lepA (B8D953)
- Buchnera aphidicola subsp. Acyrthosiphon pisum (strain APS) (Acyrthosiphon pisum symbiotic bacterium): lepA (P57348)
- Buchnera aphidicola subsp. Acyrthosiphon pisum (strain Tuc7): lepA (B8D7F7)
- Buchnera aphidicola subsp. Baizongia pistaciae (strain Bp): lepA (Q89AM5)
- Buchnera aphidicola subsp. Cinara cedri (strain Cc): lepA (Q057R2)
- Buchnera aphidicola subsp. Schizaphis graminum (strain Sg): lepA (Q8K9Q9)
- Burkholderia ambifaria (strain ATCC BAA-244 / DSM 16087 / CCUG 44356 / LMG 19182 / AMMD) (Burkholderia cepacia (strain AMMD)): lepA (Q0BH06)
- Burkholderia ambifaria (strain MC40-6): lepA (B1YVM2)
- Burkholderia cenocepacia (strain HI2424): lepA (A0K5V7)
- Burkholderia lata (strain ATCC 17760 / DSM 23089 / LMG 22485 / NCIMB 9086 / R18194 / 383): lepA (Q39I75)
- Burkholderia mallei (strain ATCC 23344): lepA (Q62LT1)
- Burkholderia mallei (strain NCTC 10229): lepA (A2S9Z3)
- Burkholderia mallei (strain NCTC 10247): lepA (A3MM44)
- Burkholderia mallei (strain SAVP1): lepA (A1V6B9)
- Burkholderia multivorans (strain ATCC 17616 / 249): lepA (A9ADE0)
- Burkholderia orbicola (strain AU 1054): lepA (Q1BXU3)
- Burkholderia orbicola (strain MC0-3): lepA (B1JYB1)
- Burkholderia pseudomallei (strain 1106a): lepA (A3NXL8)
- Burkholderia pseudomallei (strain 1710b): lepA (Q3JQ75)
- Burkholderia pseudomallei (strain 668): lepA (A3NBT1)
- Burkholderia pseudomallei (strain K96243): lepA (Q63S94)
- Burkholderia thailandensis (strain ATCC 700388 / DSM 13276 / CCUG 48851 / CIP 106301 / E264): lepA (Q2SXT6)
- Burkholderia vietnamiensis (strain G4 / LMG 22486) (Burkholderia cepacia (strain R1808)): lepA (A4JCQ9)
- Caldanaerobacter subterraneus subsp. tengcongensis (strain DSM 15242 / JCM 11007 / NBRC 100824 / MB4) (Thermoanaerobacter tengcongensis): lepA (Q8RB72)
- Caldicellulosiruptor bescii (strain ATCC BAA-1888 / DSM 6725 / KCTC 15123 / Z-1320) (Anaerocellum thermophilum): lepA (B9MJZ5)
- Caldicellulosiruptor saccharolyticus (strain ATCC 43494 / DSM 8903 / Tp8T 6331): lepA (A4XKA0)
- Campylobacter concisus (strain 13826): lepA (A7ZCJ3)
- Campylobacter curvus (strain 525.92): lepA (A7GZW3)
- Campylobacter fetus subsp. fetus (strain 82-40): lepA (A0RQX4)
- Campylobacter hominis (strain ATCC BAA-381 / DSM 21671 / CCUG 45161 / LMG 19568 / NCTC 13146 / CH001A): lepA (A7I1F0)
- Campylobacter jejuni (strain RM1221): lepA (Q5HU70)
- Campylobacter jejuni subsp. doylei (strain ATCC BAA-1458 / RM4099 / 269.97): lepA (A7H311)
- Campylobacter jejuni subsp. jejuni serotype O:2 (strain ATCC 700819 / NCTC 11168): lepA (Q9PNR1)
- Campylobacter jejuni subsp. jejuni serotype O:23/36 (strain 81-176): lepA (A1W018)
- Campylobacter jejuni subsp. jejuni serotype O:6 (strain 81116 / NCTC 11828): lepA (A8FM79)
- Campylobacter lari (strain RM2100 / D67 / ATCC BAA-1060): lepA (B9KD01)
- Carboxydothermus hydrogenoformans (strain ATCC BAA-161 / DSM 6008 / Z-2901): lepA (Q3AF13)
- Caulobacter vibrioides (strain ATCC 19089 / CIP 103742 / CB 15) (Caulobacter crescentus): lepA (Q9A9F4)
- Caulobacter vibrioides (strain NA1000 / CB15N) (Caulobacter crescentus): lepA (B8H2Z7)
- Cellvibrio japonicus (strain Ueda107) (Pseudomonas fluorescens subsp. cellulosa): lepA (B3PLG4)
- Cereibacter sphaeroides (strain ATCC 17023 / DSM 158 / JCM 6121 / CCUG 31486 / LMG 2827 / NBRC 12203 / NCIMB 8253 / ATH 2.4.1.) (Rhodobacter sphaeroides): lepA (Q3J4P0)
- Cereibacter sphaeroides (strain ATCC 17025 / ATH 2.4.3) (Rhodobacter sphaeroides): lepA (A4WX88)
- Cereibacter sphaeroides (strain ATCC 17029 / ATH 2.4.9) (Rhodobacter sphaeroides): lepA (A3PHQ9)
- Cereibacter sphaeroides (strain KD131 / KCTC 12085) (Rhodobacter sphaeroides): lepA (B9KNH9)
- Chelativorans sp. (strain BNC1): lepA (Q11AY3)
- Chlamydia abortus (strain DSM 27085 / S26/3) (Chlamydophila abortus): lepA (Q5L659)
- Chlamydia caviae (strain ATCC VR-813 / DSM 19441 / 03DC25 / GPIC) (Chlamydophila caviae): lepA (Q823H7)
- Chlamydia felis (strain Fe/C-56) (Chlamydophila felis): lepA (Q254E1)
- Chlamydia muridarum (strain MoPn / Nigg): lepA (Q9PKX6)
- Chlamydia pneumoniae (Chlamydophila pneumoniae): lepA (Q9Z8I4)
- Chlamydia trachomatis serovar A (strain ATCC VR-571B / DSM 19440 / HAR-13): lepA (Q3KMV7)
- Chlamydia trachomatis serovar D (strain ATCC VR-885 / DSM 19411 / UW-3/Cx): lepA (O84067)
- Chlamydia trachomatis serovar L2 (strain ATCC VR-902B / DSM 19102 / 434/Bu): lepA (B0B9H2)
- Chlamydia trachomatis serovar L2b (strain UCH-1/proctitis): lepA (B0BB51)
- Chlorobaculum parvum (strain DSM 263 / NCIMB 8327) (Chlorobium vibrioforme subsp. thiosulfatophilum): lepA (B3QPU3)
- Chlorobaculum tepidum (strain ATCC 49652 / DSM 12025 / NBRC 103806 / TLS) (Chlorobium tepidum): lepA (Q8KCH0)
- Chlorobium chlorochromatii (strain CaD3): lepA (Q3ATB2)
- Chlorobium limicola (strain DSM 245 / NBRC 103803 / 6330): lepA (B3EE17)
- Chlorobium luteolum (strain DSM 273 / BCRC 81028 / 2530) (Pelodictyon luteolum): lepA (Q3B2V1)
- Chlorobium phaeobacteroides (strain BS1): lepA (B3EPG7)
- Chlorobium phaeobacteroides (strain DSM 266 / SMG 266 / 2430): lepA (A1BHJ8)
- Chlorobium phaeovibrioides (strain DSM 265 / 1930) (Prosthecochloris vibrioformis (strain DSM 265)): lepA (A4SFN5)
- Christiangramia forsetii (strain DSM 17595 / CGMCC 1.15422 / KT0803) (Gramella forsetii): lepA (A0M6M2)
- Chromobacterium violaceum (strain ATCC 12472 / DSM 30191 / JCM 1249 / CCUG 213 / NBRC 12614 / NCIMB 9131 / NCTC 9757 / MK): lepA (Q7NWC7)
- Chromohalobacter israelensis (strain ATCC BAA-138 / DSM 3043 / CIP 106854 / NCIMB 13768 / 1H11) (Chromohalobacter salexigens): lepA (Q1QX26)
- Citrifermentans bemidjiense (strain ATCC BAA-1014 / DSM 16622 / JCM 12645 / Bem) (Geobacter bemidjiensis): lepA (B5EB36)
- Citrobacter koseri (strain ATCC BAA-895 / CDC 4225-83 / SGSC4696): lepA (A8AD16)
- Clavibacter michiganensis subsp. michiganensis (strain NCPPB 382): lepA (A5CR97)
- Clavibacter sepedonicus (Clavibacter michiganensis subsp. sepedonicus): lepA (B0RCT0)
- Clostridioides difficile (strain 630) (Peptoclostridium difficile): lepA (Q182F4)
- Clostridium acetobutylicum (strain ATCC 824 / DSM 792 / JCM 1419 / IAM 19013 / LMG 5710 / NBRC 13948 / NRRL B-527 / VKM B-1787 / 2291 / W): lepA (Q97JJ6)
- Clostridium botulinum (strain 657 / Type Ba4): lepA (C3L3H1)
- Clostridium botulinum (strain ATCC 19397 / Type A): lepA (A7FXL9)
- Clostridium botulinum (strain Hall / ATCC 3502 / NCTC 13319 / Type A): lepA (A5I644)
- Clostridium botulinum (strain Kyoto / Type A2): lepA (C1FVU4)
- Clostridium botulinum (strain Langeland / NCTC 10281 / Type F): lepA (A7GHI0)
- Clostridium botulinum (strain Loch Maree / Type A3): lepA (B1KZP1)
- Clostridium botulinum (strain Okra / Type B1): lepA (B1ILM7)
- Clostridium kluyveri (strain ATCC 8527 / DSM 555 / NBRC 12016 / NCIMB 10680 / K1): lepA (A5N6L8)
- Clostridium novyi (strain NT): lepA (A0Q1R8)
- Clostridium perfringens (strain 13 / Type A): lepA (Q8XIS6)
- Clostridium perfringens (strain ATCC 13124 / DSM 756 / JCM 1290 / NCIMB 6125 / NCTC 8237 / Type A): lepA (Q0TNS2)
- Clostridium perfringens (strain SM101 / Type A): lepA (Q0SRD8)
- Clostridium tetani (strain Massachusetts / E88): lepA (Q892Q6)
- Colwellia psychrerythraea (strain 34H / ATCC BAA-681) (Vibrio psychroerythus): lepA (Q47WP3)
- Corynebacterium aurimucosum (strain ATCC 700975 / DSM 44827 / CIP 107346 / CN-1) (Corynebacterium nigricans): lepA (C3PHY1)
- Corynebacterium diphtheriae (strain ATCC 700971 / NCTC 13129 / Biotype gravis): lepA (P60931)
- Corynebacterium efficiens (strain DSM 44549 / YS-314 / AJ 12310 / JCM 11189 / NBRC 100395): lepA (Q8FNA3)
- Corynebacterium glutamicum (strain ATCC 13032 / DSM 20300 / JCM 1318 / BCRC 11384 / CCUG 27702 / LMG 3730 / NBRC 12168 / NCIMB 10025 / NRRL B-2784 / 534): lepA (Q8NN68)
- Corynebacterium jeikeium (strain K411): lepA (Q4JWS1)
- Corynebacterium urealyticum (strain ATCC 43042 / DSM 7109): lepA (B1VGK6)
- Coxiella burnetii (strain Dugway 5J108-111): lepA (A9KF98)
- Coxiella burnetii (strain RSA 331 / Henzerling II): lepA (A9N944)
- Coxiella burnetii (strain RSA 493 / Nine Mile phase I): lepA (Q83BK3)
- Crocosphaera subtropica (strain ATCC 51142 / BH68) (Cyanothece sp. (strain ATCC 51142)): lepA (B1WWD8)
- Cronobacter sakazakii (strain ATCC BAA-894) (Enterobacter sakazakii): lepA (A7MH13)
- Cupriavidus metallidurans (strain ATCC 43123 / DSM 2839 / NBRC 102507 / CH34) (Ralstonia metallidurans): lepA (Q1LKM8)
- Cupriavidus necator (strain ATCC 17699 / DSM 428 / KCTC 22496 / NCIMB 10442 / H16 / Stanier 337) (Ralstonia eutropha): lepA (Q0K8N0)
- Cupriavidus pinatubonensis (strain JMP 134 / LMG 1197) (Cupriavidus necator (strain JMP 134)): lepA (Q46Z15)
- Cupriavidus taiwanensis (strain DSM 17343 / BCRC 17206 / CCUG 44338 / CIP 107171 / LMG 19424 / R1) (Ralstonia taiwanensis (strain LMG 19424)): lepA (B3R202)
- Cutibacterium acnes (strain DSM 16379 / KPA171202) (Propionibacterium acnes): lepA (Q6A9B2)
- Cyanothece sp. (strain PCC 7425 / ATCC 29141): lepA (B8HLK8)
- Cytophaga hutchinsonii (strain ATCC 33406 / DSM 1761 / CIP 103989 / NBRC 15051 / NCIMB 9469 / D465): lepA (Q11UD0)
- Dechloromonas aromatica (strain RCB): lepA (Q47EG0)
- Dehalococcoides mccartyi (strain ATCC BAA-2100 / JCM 16839 / KCTC 5957 / BAV1): lepA (A5FR18)
- Dehalococcoides mccartyi (strain ATCC BAA-2266 / KCTC 15142 / 195) (Dehalococcoides ethenogenes (strain 195)): lepA (Q3Z864)
- Dehalococcoides mccartyi (strain CBDB1): lepA (Q3ZXK4)
- Deinococcus geothermalis (strain DSM 11300 / CIP 105573 / AG-3a): lepA (Q1IXW5)
- Deinococcus radiodurans (strain ATCC 13939 / DSM 20539 / JCM 16871 / CCUG 27074 / LMG 4051 / NBRC 15346 / NCIMB 9279 / VKM B-1422 / R1): lepA (Q9RV84)
- Delftia acidovorans (strain DSM 14801 / SPH-1): lepA (A9BNJ8)
- Desulfitobacterium hafniense (strain DSM 10664 / DCB-2): lepA (B8FUP2)
- Desulfitobacterium hafniense (strain Y51): lepA (Q24SR6)
- Desulforamulus reducens (strain ATCC BAA-1160 / DSM 100696 / MI-1) (Desulfotomaculum reducens): lepA (A4J7F8)
- Desulforudis audaxviator (strain MP104C): lepA (B1I6E0)
- Desulfosudis oleivorans (strain DSM 6200 / JCM 39069 / Hxd3) (Desulfococcus oleovorans): lepA (A9A0N0)
- Desulfotalea psychrophila (strain LSv54 / DSM 12343): lepA (Q6AL53)
- Desulfovibrio desulfuricans (strain ATCC 27774 / DSM 6949 / MB): lepA (B8J444)
- Dinoroseobacter shibae (strain DSM 16493 / NCIMB 14021 / DFL 12): lepA (A8LR11)
- Ectopseudomonas mendocina (strain ymp) (Pseudomonas mendocina): lepA (A4XSC1)
- Edwardsiella ictaluri (strain 93-146): lepA (C5BAI0)
- Ehrlichia canis (strain Jake): lepA (Q3YSC2)
- Ehrlichia chaffeensis (strain ATCC CRL-10679 / Arkansas): lepA (Q2GGA6)
- Ehrlichia ruminantium (strain Gardel): lepA (Q5FHQ1)
- Ehrlichia ruminantium (strain Welgevonden): lepA (Q5HBH4)
- Ehrlichia sennetsu (strain ATCC VR-367 / Miyayama) (Neorickettsia sennetsu): lepA (Q2GD00)
- Enterobacter sp. (strain 638): lepA (A4WDE0)
- Enterococcus faecalis (strain ATCC 700802 / V583): lepA (Q831Z0)
- Erwinia tasmaniensis (strain DSM 17950 / CFBP 7177 / CIP 109463 / NCPPB 4357 / Et1/99): lepA (B2VI44)
- Erythrobacter litoralis (strain HTCC2594): lepA (Q2N9U6)
- Escherichia coli (strain 55989 / EAEC): lepA (B7LDG2)
- Escherichia coli (strain ATCC 8739 / DSM 1576 / NBRC 3972 / NCIMB 8545 / WDCM 00012 / Crooks): lepA (B1IVQ8)
- Escherichia coli (strain K12 / DH10B): lepA (B1XB43)
- Escherichia coli (strain K12 / MC4100 / BW2952): lepA (C4ZYJ2)
- Escherichia coli (strain K12): lepA (P60785)
- Escherichia coli (strain SE11): lepA (B6I5E3)
- Escherichia coli (strain SMS-3-5 / SECEC): lepA (B1LP82)
- Escherichia coli (strain UTI89 / UPEC): lepA (Q1R8G3)
- Escherichia coli O127:H6 (strain E2348/69 / EPEC): lepA (B7UH09)
- Escherichia coli O139:H28 (strain E24377A / ETEC): lepA (A7ZQ13)
- Escherichia coli O157:H7: lepA (P60787)
- Escherichia coli O157:H7 (strain EC4115 / EHEC): lepA (B5Z143)
- Escherichia coli O17:K52:H18 (strain UMN026 / ExPEC): lepA (B7N6F7)
- Escherichia coli O1:K1 / APEC: lepA (A1AE99)
- Escherichia coli O45:K1 (strain S88 / ExPEC): lepA (B7MIQ4)
- Escherichia coli O6:H1 (strain CFT073 / ATCC 700928 / UPEC): lepA (P60786)
- Escherichia coli O6:K15:H31 (strain 536 / UPEC): lepA (Q0TER9)
- Escherichia coli O7:K1 (strain IAI39 / ExPEC): lepA (B7NRM2)
- Escherichia coli O8 (strain IAI1): lepA (B7M8I2)
- Escherichia coli O81 (strain ED1a): lepA (B7MYK1)
- Escherichia coli O9:H4 (strain HS): lepA (A8A379)
- Escherichia fergusonii (strain ATCC 35469 / DSM 13698 / CCUG 18766 / IAM 14443 / JCM 21226 / LMG 7866 / NBRC 102419 / NCTC 12128 / CDC 0568-73): lepA (B7LUZ5)
- Exiguobacterium artemiae (strain DSM 17290 / CCUG 55495 / CIP 109462 / JCM 13490 / 255-15) (Exiguobacterium sibiricum): lepA (B1YKS5)
- Exiguobacterium sp. (strain ATCC BAA-1283 / AT1b): lepA (C4L433)
- Finegoldia magna (strain ATCC 29328 / DSM 20472 / WAL 2508) (Peptostreptococcus magnus): lepA (B0S1G2)
- Flavobacterium johnsoniae (strain ATCC 17061 / DSM 2064 / JCM 8514 / BCRC 14874 / CCUG 350202 / NBRC 14942 / NCIMB 11054 / UW101) (Cytophaga johnsonae): lepA (A5FLU8)
- Flavobacterium psychrophilum (strain ATCC 49511 / DSM 21280 / CIP 103535 / JIP02/86): lepA (A6H1S4)
- Francisella philomiragia subsp. philomiragia (strain ATCC 25017 / CCUG 19701 / FSC 153 / O#319-036): lepA (B0TW33)
- Francisella tularensis subsp. holarctica (strain FTNF002-00 / FTA): lepA (A7N9A4)
- Francisella tularensis subsp. holarctica (strain LVS): lepA (Q2A5X6)
- Francisella tularensis subsp. holarctica (strain OSU18): lepA (Q0BP65)
- Francisella tularensis subsp. mediasiatica (strain FSC147): lepA (B2SEJ6)
- Francisella tularensis subsp. novicida (strain ATCC 15482 / CCUG 33449 / U112): lepA (A0Q453)
- Francisella tularensis subsp. tularensis (strain FSC 198): lepA (Q14FW1)
- Francisella tularensis subsp. tularensis (strain SCHU S4 / Schu 4): lepA (Q5NEF8)
- Francisella tularensis subsp. tularensis (strain WY96-3418): lepA (A4J080)
- Frankia alni (strain DSM 45986 / CECT 9034 / ACN14a): lepA (Q0RP81)
- Frankia casuarinae (strain DSM 45818 / CECT 9043 / HFP020203 / CcI3): lepA (Q2JDK2)
- Fusobacterium nucleatum subsp. nucleatum (strain ATCC 25586 / DSM 15643 / BCRC 10681 / CIP 101130 / JCM 8532 / KCTC 2640 / LMG 13131 / VPI 4355): lepA (Q8RFD1)
- Geobacillus kaustophilus (strain HTA426): lepA (Q5KWZ3)
- Geobacillus thermodenitrificans (strain NG80-2): lepA (A4IR35)
- Geobacter metallireducens (strain ATCC 53774 / DSM 7210 / GS-15): lepA (Q39US7)
- Geobacter sp. (strain M21): lepA (C6DZ67)
- Geobacter sulfurreducens (strain ATCC 51573 / DSM 12127 / PCA): lepA (P60789)
- Geotalea daltonii (strain DSM 22248 / JCM 15807 / FRC-32) (Geobacter daltonii): lepA (B9M4U5)
- Geotalea uraniireducens (strain Rf4) (Geobacter uraniireducens): lepA (A5G4G3)
- Gloeobacter violaceus (strain ATCC 29082 / PCC 7421): lepA (Q7NGX4)
- Gloeothece citriformis (strain PCC 7424) (Cyanothece sp. (strain PCC 7424)): lepA (B7KJX0)
- Gluconacetobacter diazotrophicus (strain ATCC 49037 / DSM 5601 / CCUG 37298 / CIP 103539 / LMG 7603 / PAl5): lepA (A9HG78)
- Gluconobacter oxydans (strain 621H) (Gluconobacter suboxydans): lepA (Q5FUC2)
- Granulibacter bethesdensis (strain ATCC BAA-1260 / CGDNIH1): lepA (Q0BRZ7)
- Haemophilus ducreyi (strain 35000HP / ATCC 700724): lepA (Q7VL73)
- Haemophilus influenzae (strain 86-028NP): lepA (Q4QPM8)
- Haemophilus influenzae (strain ATCC 51907 / DSM 11121 / KW20 / Rd): lepA (P43729)
- Haemophilus influenzae (strain PittEE): lepA (A5UBC2)
- Haemophilus influenzae (strain PittGG): lepA (A5UFI9)
- Hahella chejuensis (strain KCTC 2396): lepA (Q2SL35)
- Halalkalibacterium halodurans (strain ATCC BAA-125 / DSM 18197 / FERM 7344 / JCM 9153 / C-125) (Bacillus halodurans): lepA (Q9KD76)
- Hamiltonella defensa subsp. Acyrthosiphon pisum (strain 5AT): lepA (C4K3Z1)
- Helicobacter acinonychis (strain Sheeba): lepA (Q17X87)
- Helicobacter hepaticus (strain ATCC 51449 / 3B1): lepA (Q7VJZ1)
- Helicobacter pylori (strain ATCC 700392 / 26695) (Campylobacter pylori): lepA (O25122)
- Helicobacter pylori (strain DSM 105292 / G27): lepA (B5ZAB8)
- Helicobacter pylori (strain HPAG1): lepA (Q1CUF5)
- Helicobacter pylori (strain J99 / ATCC 700824) (Campylobacter pylori J99): lepA (Q9ZM93)
- Helicobacter pylori (strain P12): lepA (B6JKS8)
- Helicobacter pylori (strain Shi470): lepA (B2USI5)
- Heliobacterium modesticaldum (strain ATCC 51547 / Ice1): lepA (B0TAD2)
- Herminiimonas arsenicoxydans: lepA (A4G6S1)
- Histophilus somni (strain 129Pt) (Haemophilus somnus): lepA (Q0I4Z1)
- Histophilus somni (strain 2336) (Haemophilus somnus): lepA (B0USR9)
- Hydrogenobaculum sp. (strain Y04AAS1): lepA (B4U6M2)
- Hydrogenovibrio crunogenus (strain DSM 25203 / XCL-2) (Thiomicrospira crunogena): lepA (Q31HP5)
- Hyphomonas neptunium (strain ATCC 15444): lepA (Q0C5X0)
- Idiomarina loihiensis (strain ATCC BAA-735 / DSM 15497 / L2-TR): lepA (Q5R104)
- Jannaschia sp. (strain CCS1): lepA (Q28LR4)
- Janthinobacterium sp. (strain Marseille) (Minibacterium massiliensis): lepA (A6SXR0)
- Kineococcus radiotolerans (strain ATCC BAA-149 / DSM 14245 / SRS30216): lepA (A6WDJ3)
- Klebsiella pneumoniae subsp. pneumoniae (strain ATCC 700721 / MGH 78578): lepA (A6TCI3)
- Klebsiella variicola (strain 342) (Klebsiella pneumoniae): lepA (B5XNG8)
- Kocuria rhizophila (strain ATCC 9341 / DSM 348 / NBRC 103217 / DC2201): lepA (B2GHU9)
- Koribacter versatilis (strain Ellin345): lepA (Q1IV51)
- Lachnoclostridium phytofermentans (strain ATCC 700394 / DSM 18823 / ISDg) (Clostridium phytofermentans): lepA (A9KKU4)
- Lachnospira eligens (strain ATCC 27750 / DSM 3376 / VPI C15-48 / C15-B4) (Eubacterium eligens): lepA (C4Z541)
- Lacticaseibacillus casei (strain BL23) (Lactobacillus casei): lepA (B3WEQ5)
- Lacticaseibacillus paracasei (strain ATCC 334 / BCRC 17002 / CCUG 31169 / CIP 107868 / KCTC 3260 / NRRL B-441) (Lactobacillus paracasei): lepA (Q038N6)
- Lactiplantibacillus plantarum (strain ATCC BAA-793 / NCIMB 8826 / WCFS1) (Lactobacillus plantarum): lepA1 (Q88VN0), lepA2 (Q88T65)
- Lactobacillus acidophilus (strain ATCC 700396 / NCK56 / N2 / NCFM): lepA (Q5FJP6)
- Lactobacillus delbrueckii subsp. bulgaricus (strain ATCC 11842 / DSM 20081 / BCRC 10696 / JCM 1002 / NBRC 13953 / NCIMB 11778 / NCTC 12712 / WDCM 00102 / Lb 14): lepA (Q1G9R4)
- Lactobacillus delbrueckii subsp. bulgaricus (strain ATCC BAA-365 / Lb-18): lepA (Q049W8)
- Lactobacillus gasseri (strain ATCC 33323 / DSM 20243 / BCRC 14619 / CIP 102991 / JCM 1131 / KCTC 3163 / NCIMB 11718 / NCTC 13722 / AM63): lepA (Q044A7)
- Lactobacillus helveticus (strain DPC 4571): lepA (A8YVQ1)
- Lactobacillus johnsonii (strain CNCM I-12250 / La1 / NCC 533): lepA (P60790)
- Lactococcus lactis subsp. cremoris (strain MG1363): lepA (A2RL76)
- Lactococcus lactis subsp. cremoris (strain SK11): lepA (Q02Z80)
- Lactococcus lactis subsp. lactis (strain IL1403) (Streptococcus lactis): lepA (Q9CGI8)
- Laribacter hongkongensis (strain HLHK9): lepA (C1D7L2)
- Latilactobacillus sakei subsp. sakei (strain 23K) (Lactobacillus sakei subsp. sakei): lepA (Q38W39)
- Lawsonia intracellularis (strain PHE/MN1-00): lepA (Q1MQF3)
- Legionella pneumophila (strain Corby): lepA (A5ID24)
- Legionella pneumophila (strain Lens): lepA (Q5WVI1)
- Legionella pneumophila (strain Paris): lepA (Q5X443)
- Legionella pneumophila subsp. pneumophila (strain Philadelphia 1 / ATCC 33152 / DSM 7513): lepA (Q5ZUD2)
- Leifsonia xyli subsp. xyli (strain CTCB07): lepA (Q6AEB5)
- Leptospira biflexa serovar Patoc (strain Patoc 1 / ATCC 23582 / Paris): lepA (B0SRL4)
- Leptospira biflexa serovar Patoc (strain Patoc 1 / Ames): lepA (B0S8S7)
- Leptospira borgpetersenii serovar Hardjo-bovis (strain JB197): lepA (Q04SN9)
- Leptospira borgpetersenii serovar Hardjo-bovis (strain L550): lepA (Q050R3)
- Leptospira interrogans serogroup Icterohaemorrhagiae serovar Lai (strain 56601): lepA (Q8F500)
- Leptospira interrogans serogroup Icterohaemorrhagiae serovar copenhageni (strain Fiocruz L1-130): lepA (Q72QU8)
- Leptothrix cholodnii (strain ATCC 51168 / LMG 8142 / SP-6) (Leptothrix discophora (strain SP-6)): lepA (B1XZN0)
- Levilactobacillus brevis (strain ATCC 367 / BCRC 12310 / CIP 105137 / JCM 1170 / LMG 11437 / NCIMB 947 / NCTC 947) (Lactobacillus brevis): lepA (Q03QU8)
- Ligilactobacillus salivarius (strain UCC118) (Lactobacillus salivarius): lepA (Q1WUE6)

This is EC 3.6.5.n1, elongation factor 4.
Class: Hydrolases (EC 3.-.-.-) > Acting on acid anhydrides (EC 3.6.-.-) > Acting on GTP; involved in cellular and subcellular movement (EC 3.6.5.-)
Comments:
- The enzyme is required for accurate and efficient protein synthesis under certain stress conditions.
- May act as a fidelity factor of the translation reaction, by catalyzing a one-codon backward translocation of tRNAs on improperly translocated ribosomes.
- Back-translocation proceeds from a post-translocation (POST) complex to a pre-translocation (PRE) complex, thus giving elongation factor G a second chance to translocate the tRNAs correctly.
- Binds to ribosomes in a GTP-dependent manner. (part 1 of 2)
